Caption: The schematic of miR-7062-5p regulating osteoclastogenesis through targeting GPR65/AMPK pathway.
Paper: miRNA-7062-5p Promoting Bone Resorption After Bone Metastasis of Colorectal Cancer Through Inhibiting GPR65. Liang Chen, et al. Front Cell Dev Biol. 2021;9:681968. PMC8416178, F8
Pathway figure: miRNA-7062-5p Promoting Bone Resorption After Bone Metastasis of Colorectal Cancer Through Inhibiting GPR65
